CHD3 (chromodomain helicase DNA binding protein 3)
Signalling relations curated in SPIKE. Organism: Homo sapiens.

Member of: CHD (family); Mi-2/NuRD (complex)
Upstream: TRIM28 regulates (effect not stated) CHD3 by physical interaction [Schultz DC 2001, PMID 11230151]
Interacts with: PAICS (IP) [PMID 16169070]; TCERG1 (IP) [PMID 15383276, 16713569]; ENTR1 (IP) [PMID 16169070]; IMMT (IP) [PMID 15383276, 16713569]; SLC27A6 (IP) [PMID 16169070]; CHD3 (Y2H) [PMID 15383276]; CHD3 (Y2H) [PMID 15383276]; HABP4 (IP) [PMID 16169070]; THOC7 (Y2H) [PMID 16169070, 17145710]; ZHX1 (IP) [PMID 15383276, 16713569]; DBP [PMID 15140983]; HSPH1 (IP) [PMID 16169070]; HTT (IP) [PMID 15383276, 16713569]; IVNS1ABP (IP) [PMID 16169070]; UBE2I (IP) [PMID 16713569]; CSTF2 (IP) [PMID 16169070, 16713569]; CREB1 (IP) [PMID 16169070]; VIM (IP) [PMID 15383276, 16713569]; XRCC4 (IP) [PMID 16713569]; CPE (IP) [PMID 16169070]; TXNDC9 (IP) [PMID 16169070]; MAN2A2 (IP) [PMID 16169070]; MAFG (IP) [PMID 16169070]; SLC25A6 (Y2H) [PMID 17145710]; IK (IP) [PMID 16169070]
Interacts with: FOXK2 (Y2H) [PMID 17145710]; ACTR1B (IP) [PMID 16169070]; KPNB1 (IP) [PMID 15383276, 16713569]; SGSM2 (IP) [PMID 16169070]; SRRT (Y2H) [PMID 16169070]; PUF60 (Y2H) [PMID 16169070]; PRG2 (IP) [PMID 16169070]; PSME1 (IP) [PMID 16169070]; PTN (IP) [PMID 15383276, 16713569]; PTPRS (IP) [PMID 16169070]; RAD51 (IP) [PMID 16169070]; RPL29 (IP) [PMID 16169070]; KIF15 (IP) [PMID 16169070]; SERBP1 (Y2H) [PMID 16169070, 17145710]; FBP2 (IP) [PMID 16169070]; TNFRSF14 (IP) [PMID 16169070]; FUBP1 (IP) [PMID 16169070]; CASP8 (IP) [PMID 16169070]; SUMO2 (IP) [PMID 15383276, 16713569]; SKIL (Y2H) [PMID 15231748]; HYPK (Y2H) [PMID 16169070]; SAT1 (IP) [PMID 16169070]; SAFB (IP) [PMID 16169070]; ATP5IF1 (IP) [PMID 16169070, 16713569]; TRIM28 (IP) [PMID 16169070]
Interacts with: SERF2 (IP) [PMID 16713569]; CRCT1 (IP) [PMID 16169070]; PIAS4 (IP) [PMID 15383276, 16713569]; BHLHE40 (IP) [PMID 16169070]; LUC7L2 (IP) [PMID 16169070]; UBA3 (IP) [PMID 16169070]; GPS2 (IP) [PMID 16169070]; PRPF40A (IP) [PMID 15383276, 16713569]; CTTN (IP) [PMID 16169070]; GIT1 (IP) [PMID 15383276, 16713569]; ESR1 [PMID 18451880]; PCMT1 (IP) [PMID 16169070]; SIRT6 (IP) [PMID 16169070]; CASP6 (IP) [PMID 16169070]; TSPAN6 (IP) [PMID 16169070]; NEFL (IP) [PMID 15383276, 16713569]; TALDO1 (IP) [PMID 15383276, 16713569]; BARD1 (IP) [PMID 15383276, 16713569]; ADH5 (IP) [PMID 16169070]; LRIF1 (Y2H) [PMID 15383276]; TP53 (IP) [PMID 16713569]; RETREG2 (Y2H) [PMID 16169070, 17145710]; TTR (IP) [PMID 16169070]